MNXR192512: R09839

Reaction: acetyl-CoA (MNXM1104266) + (Z)-2,3-didehydroadipyl-CoA (MNXM1108440) = CoA (MNXM727276) + 3-oxo-5,6-didehydrosuberyl-CoA (MNXM735195)
Mass and charge balanced.
Compounds:
- acetyl-CoA (MNXM1104266; chebi:57288), C23H34N7O17P3S, charge -4, SMILES CC(=O)SCCNC(=O)CCNC(=O)[C@H](O)C(C)(C)COP(=O)([O-])OP(=O)([O-])OC[C@H]1O[C@@H](N2C=NC3=C2N=CN=C3N)[C@H](O)[C@@H]1OP(=O)([O-])[O-]
- (Z)-2,3-didehydroadipyl-CoA (MNXM1108440; chebi:67261), C27H37N7O19P3S, charge -5, SMILES CC(C)(COP(=O)([O-])OP(=O)([O-])OC[C@H]1O[C@@H](N2C=NC3=C2N=CN=C3N)[C@H](O)[C@@H]1OP(=O)([O-])[O-])[C@@H](O)C(=O)NCCC(=O)NCCSC(=O)/C=C\CCC(=O)[O-]
- CoA (MNXM727276; chebi:57287), C21H32N7O16P3S, charge -4, SMILES CC(C)(COP(=O)([O-])OP(=O)([O-])OC[C@H]1O[C@@H](N2C=NC3=C2N=CN=C3N)[C@H](O)[C@@H]1OP(=O)([O-])[O-])[C@@H](O)C(=O)NCCC(=O)NCCS
- 3-oxo-5,6-didehydrosuberyl-CoA (MNXM735195; chebi:63255), C29H39N7O20P3S, charge -5, SMILES CC(C)(COP(=O)([O-])OP(=O)([O-])OC[C@H]1O[C@@H](N2C=NC3=C2N=CN=C3N)[C@H](O)[C@@H]1OP(=O)([O-])[O-])[C@@H](O)C(=O)NCCC(=O)NCCSC(=O)CC(=O)CC=CCC(=O)[O-]
EC numbers: 2.3.1.16 (acetyl-CoA C-acyltransferase)

The same reaction in each source database:
- ModelSEED rxn16680 (R09839; 3-oxo-5,6-dehydrosuberyl-CoA thiolase): CoA + 3-Oxo-5,6-dehydrosuberyl-CoA = Acetyl-CoA + 5-Carboxy-2-pentenoyl-CoA
- ModelSEED rxn28769 (3-oxo-5,6-dehydrosuberyl-CoA thiolase; RXN0-6512.m): CoA + 3-Oxo-5,6-dehydrosuberyl-CoA = Acetyl-CoA + 5-Carboxy-2-pentenoyl-CoA
- ModelSEED rxn28770 (3-oxo-5,6-dehydrosuberyl-CoA thiolase; RXN0-6512.x): CoA + 3-Oxo-5,6-dehydrosuberyl-CoA = Acetyl-CoA + 5-Carboxy-2-pentenoyl-CoA
- ModelSEED rxn38535 (3-oxo-5,6-dehydrosuberyl-CoA thiolase; RXN0-6512.e): CoA + 3-Oxo-5,6-dehydrosuberyl-CoA = Acetyl-CoA + 5-Carboxy-2-pentenoyl-CoA
